MIR1290 (Homo sapiens): relations recorded in Comparative Toxicogenomics Database

MIR1290 is affected by (-)-citrinin [PMID 30428381]; 17beta-hydroxy-5alpha-androstan-3-one [PMID 25846647]; Lactic Acid [PMID 30851411]; Licochalcone B [PMID 33647349]; Radon [PMID 23294299]; Silver [PMID 24974767]; arecoline [PMID 21750350]; biphenyl-4-amine [PMID 24857880]; butanal [PMID 26079696]; curcumin [PMID 29723631]; decabromodiphenyl ether [PMID 34166751]; methamidophos [PMID 30602960]; mibolerone [PMID 25846647]; ochratoxin A [PMID 30428381]; paracetamol [PMID 25092309, 28545106, 29067470]; paraquat [PMID 25314302]; propanal [PMID 26079696]; toluene [PMID 28245982].